mit fission (mitochondrial fission)
Signalling relations curated in SPIKE. Organism: Homo sapiens.
fragmentation of mitochondria

- Upstream: DAP3 activates (+) mit fission [Mukamel 2004, PMID 15175341]